Pathway: tRNA-queuosine biosynthesis
Organism: Aliivibrio salmonicida (strain LFI1238) (Vibrio salmonicida (strain LFI1238))

Class: tRNA modification

Member: S-adenosylmethionine:tRNA ribosyltransferase-isomerase, gene queA (VSAL_I2436), UniProt B6EK66, EC 2.4.99.17
  7-aminomethyl-7-carbaguanosine(34) in tRNA + S-adenosyl-L-methionine = epoxyqueuosine(34) in tRNA + adenine + L-methionine + 2 H(+) [RHEA:32155]
  Location: Cytoplasm
  Evidence for the pathway: by sequence model
Member: NADPH-dependent 7-cyano-7-deazaguanine reductase, gene queF (VSAL_I0698), UniProt B6EGG7, EC 1.7.1.13
  7-aminomethyl-7-carbaguanine + 2 NADP(+) = 7-cyano-7-carbaguanine + 2 NADPH + 3 H(+) [RHEA:13409]
  Location: Cytoplasm
  Evidence for the pathway: by sequence model
Member: Queuine tRNA-ribosyltransferase, gene tgt (VSAL_I2435), UniProt B6EK65, EC 2.4.2.29
  7-aminomethyl-7-carbaguanine + guanosine(34) in tRNA = 7-aminomethyl-7-carbaguanosine(34) in tRNA + guanine [RHEA:24104]
  Cofactors: Zn(2+)
  Evidence for the pathway: by sequence model
